Organism: Pseudomonas aeruginosa PAO1
Source: PAMDB

## Proteins
nitric-oxide reductase subunit B cytochrome B subunit of nitric oxide reductase (norB, PA0524); nitric-oxide reductase subunit C cytochrome c subunit of nitric oxide reductase (norC, PA0523)

## Metabolites
N2; Water; Hydrogen ion; Nitrous oxide; Nitric oxide; Nitrate; Nitrite

Pathway: nitrate reduction I (denitrification) (DENITRIFICATION-PWY)